BglP-EIIBC-phosphate (cpd16148) in ModelSEED biochemistry

Formed in:
- BglP-EIIBC + BglP-EIIA-phosphate <=> BglP-EIIBC-phosphate + BglP-EIIA (rxn11073)
Consumed in:
- Ursin [inside] + BglP-EIIBC-phosphate [outside] <=> Arbutin-6P [outside] + BglP-EIIBC [outside] (rxn11066)
- Salicin [inside] + BglP-EIIBC-phosphate [outside] <=> Salicin-6P [outside] + BglP-EIIBC [outside] (rxn11179)